MNXR169055: reaction in the MetaNetX namespace

Reaction: octadecanoate ester + H2O = octadecanoate + an aliphatic alcohol
Not balanced or not checked.
Compounds:
- octadecanoate ester (MNXM152259; chebi:75925), C18H35O2*, charge 0, SMILES [*]OC(=O)CCCCCCCCCCCCCCCCC
- H2O (WATER; mnx:WATER), H2O, charge 0, SMILES [H]O[H]
- octadecanoate (MNXM236; chebi:25629), C18H35O2, charge -1, SMILES CCCCCCCCCCCCCCCCCC(=O)[O-]
- an aliphatic alcohol (MNXM94387; chebi:2571), H4O*, charge 0, SMILES [H]O[*]([H])([H])[H]

The same reaction in each source database:
- Rhea 47396: octadecanoate ester + H2O = an aliphatic alcohol + octadecanoate + H(+)
